Pathway: L-lysine biosynthesis via DAP pathway
Organism: Streptococcus gordonii (strain Challis / ATCC 35105 / BCRC 15272 / CH1 / DL1 / V288)

Class: Amino-acid biosynthesis

Sub-pathway: (S)-tetrahydrodipicolinate from L-aspartate
Step 3 of 4: 4-hydroxy-tetrahydrodipicolinate synthase, gene dapA (SGO_1205), UniProt A8AXI2, EC 4.3.3.7
  L-aspartate 4-semialdehyde + pyruvate = (2S,4S)-4-hydroxy-2,3,4,5-tetrahydrodipicolinate + H2O + H(+) [RHEA:34171]
  Location: Cytoplasm
  Evidence for the pathway: by sequence model
Step 4 of 4: 4-hydroxy-tetrahydrodipicolinate reductase, gene dapB (SGO_1116), UniProt A8AX95, EC 1.17.1.8
  (S)-2,3,4,5-tetrahydrodipicolinate + NAD(+) + H2O = (2S,4S)-4-hydroxy-2,3,4,5-tetrahydrodipicolinate + NADH + H(+) [RHEA:35323]
  (S)-2,3,4,5-tetrahydrodipicolinate + NADP(+) + H2O = (2S,4S)-4-hydroxy-2,3,4,5-tetrahydrodipicolinate + NADPH + H(+) [RHEA:35331]
  Location: Cytoplasm
  Function: Catalyzes the conversion of 4-hydroxy-tetrahydrodipicolinate (HTPA) to tetrahydrodipicolinate.
  Evidence for the pathway: by sequence model

Sub-pathway: LL-2,6-diaminopimelate from (S)-tetrahydrodipicolinate (acetylase route)
Step 1 of 3: 2,3,4,5-tetrahydropyridine-2,6-dicarboxylate N-acetyltransferase, gene dapH (SGO_0158), UniProt A8AUL9, EC 2.3.1.89
  (S)-2,3,4,5-tetrahydrodipicolinate + acetyl-CoA + H2O = L-2-acetamido-6-oxoheptanedioate + CoA [RHEA:13085]
  Function: Catalyzes the transfer of an acetyl group from acetyl-CoA to tetrahydrodipicolinate.
  Evidence for the pathway: by sequence model
Step 3 of 3: N-acetyldiaminopimelate deacetylase, gene SGO_0159, UniProt A8AUM0, EC 3.5.1.47
  N-acetyl-(2S,6S)-2,6-diaminopimelate + H2O = (2S,6S)-2,6-diaminopimelate + acetate [RHEA:20405]
  Function: Catalyzes the conversion of N-acetyl-diaminopimelate to diaminopimelate and acetate.
  Evidence for the pathway: by sequence model
